Signaling pathways in the immune TME in AOC
A new strategy for the treatment of advanced ovarian cancer: utilizing nanotechnology to regulate the tumor microenvironment. Zixuan Xiong, et al. Front Immunol. 2025;16(NA). PMC11860879, F1

Signaling pathways in the immune TME in AOC. The JAK2/STAT3 signaling pathway upregulates PD-L1 expression and enhances T cell immune escape. WNT/β-catenin signaling pathway increases VEGF-A expression and activates the M2-TAMs. NF-κB signaling pathway and CD39/CD73 activate MDSCs by promoting the secretion of cytokines CXCL2 and adenosine, respectively. MDSCs release TGF-β to inhibit NK cells. Tregs are activated by NF-κB signaling pathway and PI3K/Akt signaling pathway, all of which inhibit DCs and CTL

Automatic matches of the figure's words to Homo sapiens gene names (unchecked): TNF, TRAF2, JAK2, STAT3, TAM, MAK, CD80, CD86, CD28, CXCL2
